Kinetic measurements of one enzymatic reaction
Bos taurus: Serine endopeptidases (EC 3.4.21), PRSS1 (P00760). Source: Characterization of a fibrinogen-clotting enzyme from Trimeresurus stejnegeri venom, and comparative study with other venom proteases (PMID 9604287).
  - forward direction; rate law Michaelis-Menten; pH 7.8; Km(D-Pro-Phe-Arg-p-nitroanilide) 1.1e-05 M, concentration(D-Pro-Phe-Arg-p-nitroanilide) 2e-06 to 0.004 M, kcat 5.817 s^-1, kcat/Km(D-Pro-Phe-Arg-p-nitroanilide) 5.283e+05 M^-1 s^-1
Bos taurus: Serine endopeptidases (EC 3.4.21), PRSS1 (P00760). Source: Characterization of three fibrinogenolytic enzymes from Chinese green tree viper (Trimeresurus stejnegeri) venom (PMID 9637365).
  - forward direction; rate law Michaelis-Menten; pH 7.8; kcat 5.817 s^-1, kcat/Km(D-Pro-Phe-Arg-p-nitroanilide) 5.283e+05 M^-1 s^-1, concentration(D-Pro-Phe-Arg-p-nitroanilide) 2e-06 to 0.004 M, Km(D-Pro-Phe-Arg-p-nitroanilide) 1.1e-05 M
Homo sapiens: Serine endopeptidases (EC 3.4.21), CORIN (Q9Y5Q5). Source: Functional analysis of the transmembrane domain and activation cleavage of human corin: design and characterization of a soluble corin (PMID 14559895).
  - forward direction
Homo sapiens: tryptase (EC 3.4.21.59). Source: The heterogeneity of mast cell tryptase from human lung and skin (PMID 12605678).
  - forward direction; tissue lung mast cell; rate law Hill Cooperativity; pH 8, 25 °C; Hill coefficient(D-Pro-Phe-Arg-p-nitroanilide) 0.48, kcat 5 s^-1, kcat/Km(D-Pro-Phe-Arg-p-nitroanilide) 370 M^-1 s^-1, S_half(D-Pro-Phe-Arg-p-nitroanilide) 0.0135 M, concentration(D-Pro-Phe-Arg-p-nitroanilide) 0.0001 to 0.004 M
  - forward direction; tissue lung mast cell; rate law Michaelis-Menten; pH 8, 25 °C; concentration(D-Pro-Phe-Arg-p-nitroanilide) 0.0001 to 0.004 M, kcat/Km(D-Pro-Phe-Arg-p-nitroanilide) 1690 M^-1 s^-1, Km(D-Pro-Phe-Arg-p-nitroanilide) 0.00164 M, kcat 2.8 s^-1
  - forward direction; tissue skin mast cell; rate law Michaelis-Menten; pH 8, 25 °C; concentration(D-Pro-Phe-Arg-p-nitroanilide) 0.0001 to 0.004 M, kcat/Km(D-Pro-Phe-Arg-p-nitroanilide) 2060 M^-1 s^-1, kcat 5.3 s^-1, Km(D-Pro-Phe-Arg-p-nitroanilide) 0.00259 M
  - forward direction; tissue skin mast cell; rate law Michaelis-Menten; pH 8, 25 °C; kcat 5.2 s^-1, concentration(D-Pro-Phe-Arg-p-nitroanilide) 0.0001 to 0.004 M, kcat/Km(D-Pro-Phe-Arg-p-nitroanilide) 3000 M^-1 s^-1, Km(D-Pro-Phe-Arg-p-nitroanilide) 0.00175 M
Ophiophagus hannah: Serine endopeptidases (EC 3.4.21), A8QL56. Source: Characterization of a fibrinogen-clotting enzyme from Trimeresurus stejnegeri venom, and comparative study with other venom proteases (PMID 9604287).
  - forward direction; tissue venom; rate law Michaelis-Menten; pH 7.8; Km(D-Pro-Phe-Arg-p-nitroanilide) 0.00025 M, kcat 16.13 s^-1, kcat/Km(D-Pro-Phe-Arg-p-nitroanilide) 6.433e+04 M^-1 s^-1, concentration(D-Pro-Phe-Arg-p-nitroanilide) 2e-06 to 0.004 M
Trimeresurus jerdonii: Serine endopeptidases (EC 3.4.21), P0DM43. Source: Actions of two serine proteases from Trimeresurus jerdonii venom on chromogenic substrates and fibrinogen (PMID 12091097).
  - forward direction; tissue venom; rate law Michaelis-Menten; pH 7.8; kcat/Km(D-Pro-Phe-Arg-p-nitroanilide) 1.25e+04 M^-1 s^-1, kcat 0.6667 s^-1, Km(D-Pro-Phe-Arg-p-nitroanilide) 5.3e-05 M
Trimeresurus jerdonii: Serine endopeptidases (EC 3.4.21), P0DMU0. Source: Jerdonase, a novel serine protease with kinin-releasing and fibrinogenolytic activity from Trimeresurus jerdonii venom (PMID 12897962).
  - forward direction; tissue venom; rate law Michaelis-Menten; pH 7.8; concentration(D-Pro-Phe-Arg-p-nitroanilide) 2e-06 to 0.004 M, kcat/Km(D-Pro-Phe-Arg-p-nitroanilide) 3.24e+06 M^-1 s^-1, Km(D-Pro-Phe-Arg-p-nitroanilide) 6.25e-06 M, kcat 20.25 s^-1
Trimeresurus jerdonii: Serine endopeptidases (EC 3.4.21), P0DMU1. Source: Actions of two serine proteases from Trimeresurus jerdonii venom on chromogenic substrates and fibrinogen (PMID 12091097).
  - forward direction; tissue venom; rate law Michaelis-Menten; pH 7.8; kcat/Km(D-Pro-Phe-Arg-p-nitroanilide) 3.783e+05 M^-1 s^-1, kcat 10.2 s^-1, Km(D-Pro-Phe-Arg-p-nitroanilide) 2.7e-05 M
Trimeresurus mucrosquamatus: Serine endopeptidases (EC 3.4.21). Source: Characterization of a fibrinogen-clotting enzyme from Trimeresurus stejnegeri venom, and comparative study with other venom proteases (PMID 9604287).
  - forward direction; tissue venom; rate law Michaelis-Menten; pH 7.8; concentration(D-Pro-Phe-Arg-p-nitroanilide) 2e-06 to 0.004 M, Km(D-Pro-Phe-Arg-p-nitroanilide) 3.3e-05 M, kcat/Km(D-Pro-Phe-Arg-p-nitroanilide) 7.217e+04 M^-1 s^-1, kcat 2.383 s^-1
Trimeresurus stejnegeri: Serine endopeptidases (EC 3.4.21). Source: Characterization of three fibrinogenolytic enzymes from Chinese green tree viper (Trimeresurus stejnegeri) venom (PMID 9637365).
  - forward direction; tissue venom; rate law Michaelis-Menten; pH 7.8; Km(D-Pro-Phe-Arg-p-nitroanilide) 5.3e-05 M, kcat/Km(D-Pro-Phe-Arg-p-nitroanilide) 4.35e+04 M^-1 s^-1, concentration(D-Pro-Phe-Arg-p-nitroanilide) 2e-06 to 0.004 M, kcat 2.283 s^-1
Trimeresurus stejnegeri: Serine endopeptidases (EC 3.4.21), Q8AY79. Source: Characterization of three fibrinogenolytic enzymes from Chinese green tree viper (Trimeresurus stejnegeri) venom (PMID 9637365).
  - forward direction; tissue venom; rate law Michaelis-Menten; pH 7.8; concentration(D-Pro-Phe-Arg-p-nitroanilide) 2e-06 to 0.004 M, kcat/Km(D-Pro-Phe-Arg-p-nitroanilide) 4.55e+04 M^-1 s^-1, Km(D-Pro-Phe-Arg-p-nitroanilide) 9.1e-05 M, kcat 4.133 s^-1
Trimeresurus stejnegeri: Serine endopeptidases (EC 3.4.21), Q8AY80. Source: Characterization of three fibrinogenolytic enzymes from Chinese green tree viper (Trimeresurus stejnegeri) venom (PMID 9637365).
  - forward direction; tissue venom; rate law Michaelis-Menten; pH 7.8; Km(D-Pro-Phe-Arg-p-nitroanilide) 0.0001 M, concentration(D-Pro-Phe-Arg-p-nitroanilide) 2e-06 to 0.004 M, kcat/Km(D-Pro-Phe-Arg-p-nitroanilide) 5.733e+05 M^-1 s^-1, kcat 57.3 s^-1
Trimeresurus stejnegeri: Serine endopeptidases (EC 3.4.21), Q8AY81. Source: Characterization of a fibrinogen-clotting enzyme from Trimeresurus stejnegeri venom, and comparative study with other venom proteases (PMID 9604287).
  - forward direction; tissue venom; rate law Michaelis-Menten; pH 7.8; kcat/Km(D-Pro-Phe-Arg-p-nitroanilide) 1.2e+04 M^-1 s^-1, Km(D-Pro-Phe-Arg-p-nitroanilide) 5e-05 M, kcat 0.6 s^-1, concentration(D-Pro-Phe-Arg-p-nitroanilide) 2e-06 to 0.004 M
Trimeresurus stejnegeri: Serine endopeptidases (EC 3.4.21), Q8AY81. Source: Characterization of three fibrinogenolytic enzymes from Chinese green tree viper (Trimeresurus stejnegeri) venom (PMID 9637365).
  - forward direction; tissue venom; rate law Michaelis-Menten; pH 7.8; concentration(D-Pro-Phe-Arg-p-nitroanilide) 2e-06 to 0.004 M, kcat 0.6 s^-1, kcat/Km(D-Pro-Phe-Arg-p-nitroanilide) 1.2e+04 M^-1 s^-1, Km(D-Pro-Phe-Arg-p-nitroanilide) 5e-05 M
Trimeresurus stejnegeri: Serine endopeptidases (EC 3.4.21), Q91516. Source: Characterization of a fibrinogen-clotting enzyme from Trimeresurus stejnegeri venom, and comparative study with other venom proteases (PMID 9604287).
  - forward direction; tissue venom; rate law Michaelis-Menten; pH 7.8; concentration(D-Pro-Phe-Arg-p-nitroanilide) 2e-06 to 0.004 M, kcat 2.833 s^-1, Km(D-Pro-Phe-Arg-p-nitroanilide) 9.1e-05 M, kcat/Km(D-Pro-Phe-Arg-p-nitroanilide) 3.167e+04 M^-1 s^-1
Trimeresurus stejnegeri: Serine endopeptidases (EC 3.4.21), Q91516. Source: Characterization of three fibrinogenolytic enzymes from Chinese green tree viper (Trimeresurus stejnegeri) venom (PMID 9637365).
  - forward direction; tissue venom; rate law Michaelis-Menten; pH 7.8; kcat 2.833 s^-1, concentration(D-Pro-Phe-Arg-p-nitroanilide) 2e-06 to 0.004 M, Km(D-Pro-Phe-Arg-p-nitroanilide) 9.1e-05 M, kcat/Km(D-Pro-Phe-Arg-p-nitroanilide) 3.167e+04 M^-1 s^-1

Reaction: H2O + D-Pro-Phe-Arg-p-nitroanilide <-> 4-Nitroaniline + D-Pro-Phe-Arg (SABIO-RK)